Target: LMNA
Organism: Homo sapiens
Identifier: P02545
Protein name: Prelamin-A/C

Regulation collected from pathway and interaction resources:
CDK1 (Cyclin-dependent kinase 1) activates LMNA [HPRD, HPRD-phos, NetworKIN, PhosphoPoint, PhosphoSite, RLIMS-P, SIGNOR, Sparser, iPTMnet, phosphoELM; PMID 16565220, 16964243, 17287340, 17924679, 18077418, 18212344, 18452278, 18491316, 18669648, 18691976, 18707149, 18767875, 19007248, 19413330, 19415658, 19651622, 19664994, 19664995, 19691289, 20058876, 20068231, 20166139, 2344612, 7925482, 15302935, 16083285, 17081983, 17570479, 95010153, 17137347, 18187866, 18815303, 19165338, 19194518, 20068230, 20393185, 23870088, 24741066, 30190500, 32071079, 34806324, 21389115, 23427156, 24556839, 26922519, 33030403]
PRKCA (Protein kinase C alpha type) activates LMNA [HPRD, HPRD-phos, PhosphoPoint, PhosphoSite, SIGNOR, iPTMnet, phosphoELM; PMID 16565220, 16964243, 17924679, 18212344, 18669648, 18691976, 18707149, 18767875, 19413330, 19415658, 19562805, 19651622, 19664995, 19691289, 20068231, 20166139, 7925482, 8477740, 12112001, 16083285, 17081983, 93238752, 95010153]
AKT1 (RAC-alpha serine/threonine-protein kinase) acts on LMNA [NetworKIN, PhosphoSite, Sparser, iPTMnet; PMID 17570479, 23430973, 33167340, 20980393, 23090008, 24794538, 27534416]
CASP6 (Caspase-6) inhibits (majority of sources) or activates LMNA [ACSN, CA1, Cui2007, HPRD, HPRD-phos, KEGG, SIGNOR, SPIKE, Wang; PMID 11058599, 8663580, 8710882, 8900201, 8978814, 11953316]
CDK5 (Cyclin-dependent kinase 5) acts on LMNA [HPRD, PhosphoSite, Sparser, phosphoELM; PMID 21389115, 23870088, 33030403]
CASP1 (Caspase-1) acts on LMNA [HPRD, HPRD-phos; PMID 11953316, 8978814]
CDK2 (Cyclin-dependent kinase 2) acts on LMNA [HPRD, InnateDB, NetworKIN, PhosphoSite, phosphoELM; PMID 21319273, 17570479]
ATR (Serine/threonine-protein kinase ATR) acts on LMNA [SPIKE; PMID 18077418]
CASP6 complex inhibits LMNA [SIGNOR; PMID 11058599]
MAPK1 (Mitogen-activated protein kinase 1) acts on LMNA [Sparser, iPTMnet; PMID 33030403]
PRKCB (Protein kinase C beta type) acts on LMNA [HPRD, NetworKIN, PhosphoSite, phosphoELM; PMID 17570479]
SRC (Proto-oncogene tyrosine-protein kinase Src) activates LMNA [PhosphoSite, SIGNOR, Sparser; PMID 34385357]
Signalling regulators without a cited paper, each activates (majority of sources) or inhibits LMNA: CASP2 [Cui2007, Wang]
Signalling regulators without a cited paper, each acts on LMNA: CDK10, CDK11B, CDK12, CDK13, CDK16, CDK17, CDK18, CDK19, CDK20, CDK3, CDK4, CDK6, CDK7, CDK8, CDK9, PRKCD, PRKCE, PRKCG [HPRD, PhosphoSite, phosphoELM]; CHEK1 [PhosphoSite, iPTMnet]
Signalling regulators without a cited paper, each inhibits LMNA: GPER1 [Wang]; GZMB [KEGG]
AR (Androgen receptor) regulates transcription of LMNA [HTRIdb; PMID 20610535]
MYC (Myc proto-oncogene protein) induces transcription of LMNA [DoRothEA-A, HOCOMOCO, HTRI, HTRIdb, JASPAR, ReMap, RegNetwork, TRED, DoRothEA confidence A; PMID 12695333]
TP53 (Cellular tumor antigen p53) regulates transcription of LMNA [PAZAR, ReMap, DoRothEA confidence B; PMID 21394211]
hsa-miR-205-3p targets the mRNA of LMNA [ncRDeathDB; PMID 25597268]
hsa-miR-205-5p targets the mRNA of LMNA [miRTarBase, ncRDeathDB; PMID 25597268]
Small molecules without a cited paper, each acts on LMNA: 774 [CancerDrugsDB]
Phosphorylation at Ser5 by PRKCB [KEA, phosphoELM; PMID 17570479]; PRKCA [phosphoELM]; PRKCD [phosphoELM]; PRKCG [phosphoELM]; PRKCE [phosphoELM]
Phosphorylation at Thr19 by CDK1 [HPRD, KEA, PhosphoSite, RLIMS-P, Sparser, phosphoELM; PMID 16565220, 16964243, 17924679, 18212344, 18669648, 18767875, 19413330, 19415658, 19651622, 19664995, 19691289, 20068231, 7925482, 17081983, 95010153, 23870088, 33030403]; PRKCA [HPRD, KEA, PhosphoSite, phosphoELM; PMID 16565220, 16964243, 17924679, 18212344, 18669648, 18767875, 19413330, 19415658, 19651622, 19664995, 19691289, 20068231, 7925482, 17081983, 95010153]; CDK2 [HPRD, KEA, PhosphoSite, phosphoELM; PMID 17570479]; CDK5 [HPRD, PhosphoSite, phosphoELM]; CDK3 [HPRD, PhosphoSite, phosphoELM]; CDK10 [HPRD, PhosphoSite, phosphoELM]; CDK4 [HPRD, PhosphoSite, phosphoELM]; CDK6 [HPRD, PhosphoSite, phosphoELM]; CDK7 [HPRD, PhosphoSite, phosphoELM]; CDK8 [HPRD, PhosphoSite, phosphoELM]; CDK19 [HPRD, PhosphoSite, phosphoELM]; CDK11B [HPRD, PhosphoSite, phosphoELM]; CDK9 [HPRD, PhosphoSite, phosphoELM]; CDK13 [HPRD, PhosphoSite, phosphoELM]; CDK12 [HPRD, PhosphoSite, phosphoELM]; CDK16 [HPRD, PhosphoSite, phosphoELM]; CDK17 [HPRD, PhosphoSite, phosphoELM]; CDK18 [HPRD, PhosphoSite, phosphoELM]; CDK20 [HPRD, PhosphoSite, phosphoELM]
Phosphorylation at Ser22 by CDK1 [HPRD, KEA, PhosphoSite, RLIMS-P, SIGNOR, Sparser, phosphoELM; PMID 16565220, 16964243, 17287340, 17924679, 18212344, 18452278, 18491316, 18669648, 18691976, 18707149, 18767875, 19007248, 19413330, 19415658, 19651622, 19664994, 19664995, 19691289, 20058876, 20068231, 20166139, 2344612, 7925482, 17081983, 95010153, 18815303, 19165338, 21389115, 23427156, 23870088, 24556839, 26922519, 33030403]; CDK5 [HPRD, PhosphoSite, Sparser, phosphoELM; PMID 21389115, 23870088, 33030403]; CDK2 [HPRD, KEA, PhosphoSite, phosphoELM; PMID 17570479]; PRKCD [PhosphoSite]; CDK3 [HPRD, PhosphoSite, phosphoELM]; CDK10 [HPRD, PhosphoSite, phosphoELM]; CDK4 [HPRD, PhosphoSite, phosphoELM]; CDK6 [HPRD, PhosphoSite, phosphoELM]; CDK7 [HPRD, PhosphoSite, phosphoELM]; CDK8 [HPRD, PhosphoSite, phosphoELM]; CDK19 [HPRD, PhosphoSite, phosphoELM]; CDK11B [HPRD, PhosphoSite, phosphoELM]; CDK9 [HPRD, PhosphoSite, phosphoELM]; CDK13 [HPRD, PhosphoSite, phosphoELM]; CDK12 [HPRD, PhosphoSite, phosphoELM]; CDK16 [HPRD, PhosphoSite, phosphoELM]; CDK17 [HPRD, PhosphoSite, phosphoELM]; CDK18 [HPRD, PhosphoSite, phosphoELM]; CDK20 [HPRD, PhosphoSite, phosphoELM]
Phosphorylation at Tyr45 by SRC [PhosphoSite, SIGNOR, Sparser; PMID 34385357]
Phosphorylation at Thr199 by PRKCB [KEA, phosphoELM; PMID 17570479]; PRKCA [phosphoELM]; PRKCD [phosphoELM]; PRKCG [phosphoELM]; PRKCE [phosphoELM]
Cleavage at Asp230 by CASP1 [HPRD; PMID 11953316, 8978814]; CASP6 [HPRD; PMID 11953316, 8978814]
Phosphorylation at Ser301 by AKT1 [PhosphoSite]
Phosphorylation at Ser307 by CHEK1 [PhosphoSite]
Phosphorylation at Ser390 by CDK1 [HPRD, KEA, PhosphoSite, SIGNOR, phosphoELM; PMID 17570479, 18815303]
Phosphorylation at Ser392 by CDK1 [HPRD, KEA, PhosphoSite, SIGNOR, Sparser, phosphoELM; PMID 16964243, 17924679, 18077418, 18212344, 18491316, 18669648, 18691976, 18767875, 19007248, 19415658, 19651622, 19664994, 19664995, 19691289, 20068231, 20166139, 2344612, 7925482, 15302935, 16083285, 16565220, 17081983, 17570479, 95010153, 18815303, 21389115, 33030403]; CDK5 [PhosphoSite, Sparser; PMID 21389115, 23870088, 33030403]
Phosphorylation at Ser403 by PRKCA [HPRD, KEA, PhosphoSite, SIGNOR, phosphoELM; PMID 17924679, 18691976, 19562805, 19651622, 20068231, 20166139, 7925482, 16083285, 95010153]; PRKCB [HPRD, KEA, PhosphoSite, phosphoELM; PMID 17570479]; PRKCD [HPRD, PhosphoSite, phosphoELM]; PRKCG [HPRD, PhosphoSite, phosphoELM]; PRKCE [HPRD, PhosphoSite, phosphoELM]
Phosphorylation at Ser404 by PRKCA [HPRD, KEA, PhosphoSite, SIGNOR, phosphoELM; PMID 17924679, 18691976, 18707149, 19651622, 19664995, 20068231, 20166139, 7925482, 95010153]; AKT1 [KEA, PhosphoSite, Sparser; PMID 17570479, 24794538, 27534416]; PRKCB [HPRD, KEA, PhosphoSite, phosphoELM; PMID 17570479]; PRKCD [HPRD, PhosphoSite, phosphoELM]; PRKCG [HPRD, PhosphoSite, phosphoELM]; PRKCE [HPRD, PhosphoSite, phosphoELM]
Phosphorylation at Thr416 by PRKCB [HPRD, KEA, PhosphoSite, phosphoELM; PMID 17570479]; PRKCA [HPRD, PhosphoSite, phosphoELM]; PRKCD [HPRD, PhosphoSite, phosphoELM]; PRKCG [HPRD, PhosphoSite, phosphoELM]; PRKCE [HPRD, PhosphoSite, phosphoELM]
Phosphorylation at Thr480 by PRKCB [KEA, phosphoELM; PMID 17570479]; PRKCA [phosphoELM]; PRKCD [phosphoELM]; PRKCG [phosphoELM]; PRKCE [phosphoELM]
Phosphorylation at Ser525 by PRKCA [HPRD, KEA, PhosphoSite, SIGNOR, phosphoELM; PMID 7925482, 8477740, 93238752]
Phosphorylation at Ser625 by PRKCB [HPRD, KEA, PhosphoSite, phosphoELM; PMID 17570479]; PRKCA [HPRD, PhosphoSite, phosphoELM]; PRKCD [HPRD, PhosphoSite, phosphoELM]; PRKCG [HPRD, PhosphoSite, phosphoELM]; PRKCE [HPRD, PhosphoSite, phosphoELM]
Phosphorylation at Ser652 by PRKCA [KEA; PMID 8477740]
Binding partners, no direction known: ALOX12 [HPRD, Lit-BM-17, SPIKE; PMID 10727209]; CDH1 [Lit-BM-17, SPIKE; PMID 16212417, 17145710]; CFTR [HINT, SPIKE; PMID 17110338, 26618866, 29924966, 17145710]; DUSP13B [HINT, HuRI, IntAct; PMID 24623722, 25416956, 31515488, 32296183]; EGF [HPRD, Lit-BM-17; PMID 16248985]; EMD [BioGRID, HINT, HPRD, IntAct, Lit-BM-17, SPIKE; PMID 10673356, 11173535, 11587540, 12755701, 14597414, 21346760, 27676213, 29568061, 30488537, 11313760, 12670476, 17620012, 22412018, 24927568, 16189514]; FLNA [HPRD, Lit-BM-17; PMID 16248985, 22412018]; H2AX [HINT, IntAct, Lit-BM-17, SPIKE; PMID 20000738, 23658700]; KAT5 [HPRD, SPIKE; PMID 16169070]; LMNA [HINT, HPRD, IntAct, Lit-BM-17; PMID 16248985, 19574635, 21354179, 24623722, 25910212, 31434876, 31610238, 33706103, 35338226, 36039758, 7628545, 11792809]; LMNB1 [BioGRID, Cui2007, HINT, HPRD, IntAct, Lit-BM-17, SPIKE, Wang; PMID 11792809, 21346760, 24623722, 26524528, 29568061, 29997244, 33961781, 35271311, 37398436, 7628545, 21988832, 30021884, 31467278, 32814053, 19727227, 22412018, 16189514]; LMNB2 [Cui2007, HINT, IntAct, Wang; PMID 21346760, 24623722, 29568061, 33961781, 35271311, 24981860, 30021884]; NARF [HPRD, Lit-BM-17; PMID 10514485]; PCBP1 [HPRD, Lit-BM-17; PMID 16248985, 19727227, 22412018]; PCGF2 [HPRD, Lit-BM-17; PMID 16248985]; RB1 [BioGRID, HINT, HPRD, SPIKE; PMID 8278403, 29997244, 8058329, 12475961, 16189514]; SMAD3 [HPRD, SPIKE; PMID 15527767]; SNW1 [HINT, IntAct; PMID 20467437, 32814053]; SREBF1 [HPRD, IntAct, Lit-BM-17, SPIKE; PMID 11929849, 21993218, 19727227, 16713569]; SYNE1 [BioGRID, HPRD, Lit-BM-17; PMID 11801724, 12163176]; TMPO [BioGRID, HINT, HPRD, IntAct, Lit-BM-17, SPIKE; PMID 12475961, 10984438, 16247757, 24623722, 26496610, 29568061, 19727227, 22412018, 24927568, 16713569]; TMPO [BioGRID, HINT, HPRD, IntAct, Lit-BM-17, SPIKE; PMID 12475961, 10984438, 16247757, 24623722, 26496610, 29568061, 19727227, 22412018, 24927568, 16713569]; TOR1AIP1 [HINT, HPRD, Lit-BM-17; PMID 16248985, 24623722, 8324822, 22412018]; UBE2I [HINT, HPRD, Lit-BM-17; PMID 16248985, 19596686]; URB2 [HPRD, Lit-BM-17; PMID 15265697]; ZMPSTE24 [DIP, HINT; PMID 23539603]; ZNF239 [HPRD, Lit-BM-17; PMID 12409453]

Intercellular roles and location: intracellular
NetPath pathways: Thymic stromal lymphopoietin (TSLP)